Glycine, serine and threonine metabolism in an unnamed organism
Subsystem of hp26695 (BioModels MODEL2404260001), a genome-scale metabolic model of an unnamed organism. It holds 14 reactions and 12 genes.
The model assigns no subsystems; reactions are grouped by the KEGG pathway of their KEGG reaction, so a group may be only a fragment of its pathway.

reaction | equation | compartment | EC | gene rule | PMID
Aspartate kinase | L-Aspartate + ATP C10H12N5O13P3 → 4-Phospho-L-aspartate + ADP C10H12N5O10P2 | cytosol | 2.7.2.4 | lysC [HP1229] | -
Aspartate-semialdehyde dehydrogenase | L-Aspartate 4-semialdehyde + Nicotinamide adenine dinucleotide phosphate + Phosphate ⇌ 4-Phospho-L-aspartate + H+ + Nicotinamide adenine dinucleotide phosphate - reduced | cytosol | 1.2.1.11 | asd [HP1189] | -
Homoserine dehydrogenase (NADPH) | L-Homoserine + Nicotinamide adenine dinucleotide phosphate ⇌ L-Aspartate 4-semialdehyde + H+ + Nicotinamide adenine dinucleotide phosphate - reduced | cytosol | 1.1.1.3 | hom [HP0822] | -
Homoserine kinase | ATP C10H12N5O13P3 + L-Homoserine → O-Phospho-L-homoserine + ADP C10H12N5O10P2 + H+ | cytosol | 2.7.1.39 | thrB [HP1050] | -
Threonine synthase | H2O + O-Phospho-L-homoserine → Phosphate + L-Threonine | cytosol | 4.2.3.1, 4.2.99.2 | thrC [HP0098] | -
L-threonine deaminase | L-Threonine → 2-Oxobutanoate + Ammonium | cytosol | 4.3.1.19 | sdaA [HP0132] | -
Threonine aldolase | L-Threonine → Acetaldehyde + Glycine | cytosol | 4.1.2.5 | - | -
Glycine hydroxymethyltransferase, reversible | L-Serine + 5,6,7,8-Tetrahydrofolate ⇌ 5,10-Methylenetetrahydrofolate + Glycine + H2O | cytosol | 2.1.2.1 | glyA [HP0183] | -
Phosphoglycerate mutase | D-Glycerate 2-phosphate ⇌ 3-Phospho-D-glycerate | cytosol | 5.4.2.1, 5.4.2.11, 5.4.2.12 | gpmI [HP0974] | -
Phosphoglycerate dehydrogenase | 3-Phospho-D-glycerate + Nicotinamide adenine dinucleotide ⇌ 3-Phosphohydroxypyruvate + H+ + Nicotinamide adenine dinucleotide - reduced | cytosol | 1.1.1.95 | HP0096 and HP0397 | -
Phosphoserine transaminase | 3-Phosphohydroxypyruvate + L-Glutamate → O-Phospho-L-serine + 2-Oxoglutarate | cytosol | 2.6.1.52 | HP0736 | -
Phosphoserine phosphatase (L-serine) | H2O + O-Phospho-L-serine → Phosphate + L-Serine | cytosol | 3.1.3.3 | HP0652 | -
L-serine deaminase | L-Serine → Ammonium + Pyruvate | cytosol | 4.2.1.13, 4.3.1.17, 4.3.1.19 | sdaA [HP0132] | -
D-serine deaminase | D-Serine → Ammonium + Pyruvate | cytosol | 4.3.1.18 | - | -

Genes: asd, lysC, glyA, hom, thrB, HP0096, HP0397, gpmI, sdaA, thrC, HP0736, HP0652